Prtg (MGI:MGI:2444710)
Organism: Mus musculus
Type: Gene Ontology causal activity model

Annotated activities:
- Prtg has identical protein binding; input Prtg [PMID 20335479]
- Prtg acts causally upstream of or within negative regulation of neurogenesis [PMID 20335479]
- Prtg has signaling receptor activity [PMID 20335479]
Other statements:
- Prtg (located in plasma membrane) [PMID 20335479]